Relations of Homo sapiens RBBP8 in PhosphoSitePlus, through Pathway Commons

RBBP8 has its phosphorylation controlled by ATM [PMID 10910365, 24837676]; ATR [PMID 23273981, 24837676, 31097467]; AURKA [PMID 15302935, 15485915, 16101277, 16964243, 19413330, 19664995 and 14 more]; CDK1 [PMID 15302935, 15485915, 16101277, 16964243, 19413330, 19664995 and 13 more]; CDK2 [PMID 19202191, 21712546, 22617229, 23186163, 23312004, 23623683 and 9 more]; PKM [PMID 30297868]; PLK1 [PMID 18452278, 20068231, 21712546, 22424773, 22617229, 23186163 and 5 more].
RBBP8 has its state changed by ATM [PMID 10910365, 16391231, 22231403, 23468639, 24837676]; CDK2 [PMID 19202191, 21712546, 22231403, 22617229, 23186163, 23312004 and 10 more].